Rarg (MGI:MGI:97858)
GO-CAM causal activity model. Organism: Mus musculus.

Annotated activities:
- Rarg has RNA polymerase II transcription regulatory region sequence-specific DNA binding; input Rarb [PMID 1655807]
- Rarg has chromatin binding [PMID 15327771]
- Rarg acts causally upstream of or within camera-type eye development (results in development of eye) [PMID 9376317]
- Rarg acts causally upstream of or within anterior/posterior pattern specification (occurs in C2 vertebra) [PMID 11784046]
- Rarg acts causally upstream of or within regulation of myeloid cell differentiation [PMID 23136256]
- Rarg acts causally upstream of or within face development (results in development of face) [PMID 7607067]
- Rarg acts causally upstream of or within negative regulation of cartilage development [PMID 10684250]
- Rarg acts causally upstream of or within positive regulation of gene expression (input Acan) [PMID 19389355]
- Rarg acts causally upstream of or within trachea cartilage development (results in development of cricoid cartilage) [PMID 9376317]
- Rarg acts causally upstream of or within prostate gland epithelium morphogenesis [PMID 8388780]
- Rarg acts causally upstream of or within anterior/posterior pattern specification (occurs in axial skeleton) [PMID 8388780]
- Rarg acts causally upstream of or within epithelium development (results in development of Harderian gland epithelium) [PMID 8388780]
- Rarg acts causally upstream of or within multicellular organism growth [PMID 19389355]
- Rarg acts causally upstream of or within positive regulation of transcription by RNA polymerase II (input Epo) [PMID 15766748]
- Rarg acts causally upstream of or within positive regulation of transcription by RNA polymerase II [PMID 15734736, PMID 2157970]
- Rarg acts causally upstream of or within glandular epithelial cell development (results in development of intraorbital lacrimal gland) [PMID 7607067]
- Rarg acts causally upstream of or within bone development (results in development of cervical vertebra) [PMID 7607067, PMID 9376317]
- Rarg acts causally upstream of or within epithelium development (results in development of epithelium of seminal vesicle) [PMID 8388780]
- Rarg acts causally upstream of or within neural tube closure (occurs in neural tube) [PMID 7607067]
- Rarg acts causally upstream of or within anterior/posterior pattern specification (occurs in axial skeleton cervical region) [PMID 11784046]
- Rarg acts causally upstream of or within anterior/posterior pattern specification (occurs in axial skeleton thoracic region) [PMID 11784046]
- Rarg acts causally upstream of or within Harderian gland development (results in development of Harderian gland epithelium) [PMID 8388780]
- Rarg acts causally upstream of or within retinoic acid receptor signaling pathway [PMID 8388780]
- Rarg acts causally upstream of or within reproductive structure development (results in development of epithelium of seminal vesicle) [PMID 8388780]
- Rarg acts causally upstream of or within retina development in camera-type eye (results in development of retina) [PMID 8681798]
- Rarg acts causally upstream of or within embryonic hindlimb morphogenesis (results in morphogenesis of hindlimb) [PMID 10075839]
- Rarg acts causally upstream of or within bone morphogenesis [PMID 11784046]
- Rarg acts causally upstream of or within retinal pigment epithelium development (results in development of pigmented retinal epithelium) [PMID 8681798]
- Rarg acts causally upstream of or within cellular response to leukemia inhibitory factor [PMID 20439489]
- Rarg acts causally upstream of or within embryonic eye morphogenesis [PMID 16207763]
- Rarg acts causally upstream of or within cellular response to retinoic acid [PMID 2157970]
- Rarg acts causally upstream of or within glandular epithelial cell development (results in development of salivary gland) [PMID 7607067]
- Rarg acts causally upstream of or within regulation of gene expression (input Acan) [PMID 19389355]
- Rarg acts causally upstream of or within negative regulation of apoptotic process (part of retina layer formation) [PMID 8681798]
- Rarg acts causally upstream of or within positive regulation of apoptotic process (occurs in perioptic mesenchyme) [PMID 16207763]
- Rarg acts causally upstream of or within trachea cartilage development (results in development of trachea cartilaginous ring) [PMID 8388780]
- Rarg acts causally upstream of or within negative regulation of cell population proliferation [PMID 10075839]
- Rarg acts causally upstream of or within negative regulation of chondrocyte differentiation [PMID 10684250]
- Rarg acts causally upstream of or within positive regulation of programmed cell death [PMID 10075839]
- Rarg acts causally upstream of or within growth plate cartilage development (results in development of cartilage) [PMID 19389355]
- Rarg acts causally upstream of or within positive regulation of cell population proliferation (part of retina layer formation) [PMID 8681798]
- Rarg acts causally upstream of or within gland development (results in development of epithelium of seminal vesicle) [PMID 8388780]
- Rarg acts causally upstream of or within limb development (results in development of limb) [PMID 7607067]
- Rarg acts causally upstream of or within embryonic camera-type eye development (results in development of eye) [PMID 7607067]
- Rarg acts causally upstream of or within negative regulation of cell differentiation [PMID 10684250]
- Rarg acts causally upstream of or within negative regulation of transcription by RNA polymerase II (input Pou5f1) [PMID 8152920]
- Rarg has protein binding; input Plagl1 [PMID 19389355]
- Rarg has protein binding; input Pus1 [PMID 15327771]
Other statements:
- Rarg (located in nucleus) [PMID 15327771]
- Rarg (located in nucleus) [PMID 1655807]